Transcription factor: CDC5L (cell division cycle 5 like)
Species: Homo sapiens
Database: OmniPath curated transcription factor targets

Targets, with the resources that list them (1):
- PLRG1 (pleiotropic regulator 1): ARACNe-GTEx, CollecTRI, DoRothEA, TRRUST; PMID 11544257
